Pathway: glycolysis
Organism: Panulirus versicolor (Painted spiny lobster) (Palinurus versicolor)

Class: Carbohydrate degradation

Sub-pathway: pyruvate from D-glyceraldehyde 3-phosphate
Step 1 of 5: Glyceraldehyde-3-phosphate dehydrogenase, UniProt P56649, EC 1.2.1.12
  D-glyceraldehyde 3-phosphate + phosphate + NAD(+) = (2R)-3-phospho-glyceroyl phosphate + NADH + H(+) [RHEA:10300]
  Location: Cytoplasm
